Protein: Dzip1 (DAZ interacting protein 1)
Organism: Mus musculus
Source: PhosphoSitePlus regulatory sites
Protein type: C2H2-type zinc finger protein
UniProt: Q8BMD2

Modified sites with a known effect (6):
- S210 phosphorylation: QRRHTEDsHLEYNTK | function: molecular association, regulation | protein binding: PCM-1 (disrupted) | note: dissociation of the BBSome from PCM1 and the removal of the BBSome and Dzip1 from the CS at the G2 phase | PMID 27979967
- S520 phosphorylation: KPSSTSPsPQELRTN | function: molecular association, regulation | protein binding: GDI2 (induced) | note: ciliogenesis | PMID 25860027
- S664 phosphorylation: STKTPPFsSEEEPDE | process: transcription, induced; signaling pathway regulation | note: involved in Gli1 nad Gli3 turnover pathway | PMID 21878643
- S665 phosphorylation: TKTPPFSsEEEPDEE | process: transcription, induced; signaling pathway regulation | note: involved in Gli1 nad Gli3 turnover pathway | PMID 21878643
- S706 phosphorylation: FGKSAVKsDTDWTEG | process: transcription, induced; signaling pathway regulation | note: involved in Gli1 nad Gli3 turnover pathway | PMID 21878643
- S714 phosphorylation: DTDWTEGsEMDDSDF | process: transcription, induced; signaling pathway regulation | note: involved in Gli1 nad Gli3 turnover pathway | PMID 21878643
